TF Gene;Transactivation;Transcription Regulatory Activity: heterochromatin interaction/binding
Organism: Homo sapiens
Source: Lambert2018, tfcat annot

Members (2):
1. KAT2A, MTA2